6-Hydroxycyclohex-1-ene-1-carbonyl-CoA + H2O <=> 2,6-Dihydroxycyclohexane-1-carbonyl-CoA
KEGG reaction R05602

## Equation
6-Hydroxycyclohex-1-ene-1-carbonyl-CoA + H2O <=> 2,6-Dihydroxycyclohexane-1-carbonyl-CoA

## Compounds
- H2O (C00001, H2O)
- 6-Hydroxycyclohex-1-ene-1-carbonyl-CoA (C06749, C28H44N7O18P3S)
- 2,6-Dihydroxycyclohexane-1-carbonyl-CoA (C09824, C28H46N7O19P3S)

## Substrate-product pairs
- 6-Hydroxycyclohex-1-ene-1-carbonyl-CoA / 2,6-Dihydroxycyclohexane-1-carbonyl-CoA (RC02011)

## Enzymes
- (EC 4.2.1.-)
